Organism: Desulfitobacterium hafniense (strain Y51)

Sub-pathway: glycine from L-serine
Step 1 of 1: Serine hydroxymethyltransferase, gene glyA (DSY4927), UniProt Q24MM6, EC 2.1.2.1
  (6R)-5,10-methylene-5,6,7,8-tetrahydrofolate + glycine + H2O = (6S)-5,6,7,8-tetrahydrofolate + L-serine [RHEA:15481]
  Cofactors: pyridoxal 5'-phosphate
  Location: Cytoplasm
  Evidence for the pathway: by sequence model

Pathway: glycine biosynthesis (amino-acid biosynthesis) in Desulfitobacterium hafniense (strain Y51).
